Pathway figure: A simplified pathway for estrogens-induced cancer formation and RES-interfered cancer initiation
Paper: A Review of Resveratrol as a Potent Chemoprotective and Synergistic Agent in Cancer Chemotherapy. Qicai Xiao, et al. Front Pharmacol. 2018;9:1534. PMC6333683, F3
Candidate Homo sapiens genes, from OCR of the figure and alias matching: CYP19A1, CYP1B1, NQO1
